# X-X:*-X:*-*
KEGG reaction class RC00783 (atom-type changes at the reaction centre, the different atoms and the matched atoms)

Substrate-product pairs:
  Iodide / Iodine

Reactions:
  2 Iodide + Hydrogen peroxide + 2 H+ <=> Iodine + 2 H2O (R02810)
